SLC19A2 (Homo sapiens): relations recorded in HumanCyc
Pathway Commons derived these pairs by rule from the database's reactions. Any PMIDs belong to those reactions, and may not test the pair.

SLC19A2 catalyses a step that precedes the step catalysed by TPK1 [PMID 10391221, 10391222, 10391223, 11342111, 11342117, 11435118 and 4 more].
SLC19A2 controls transport of the chemical thiamine(1+) [PMID 10391221, 10391222, 10391223, 14615284, 16371350, 16705148 and 1 more].